Noncanonical NFKB Signaling Pathway in Liver Diseases
Noncanonical NF-κB Signaling Pathway in Liver Diseases. Qianhui Chen, et al. J Clin Transl Hepatol. 2021 Feb 28;9(1):81-89. PMC7868705, F1

(A) Canonical NF-κB signaling pathways. In resting cells, the binding of members of the IκB family, such as the prototypical IκB member IκBα, to classical NF-κB complexes, particularly NF-κB1 p50-RelA and NF-κB1 p50-c-Rel dimers, inhibit the nuclear translocation of NF-κB complexes. The canonical pathway is activated by signals from various immune-related receptors. In various proinflammatory cytokine-stimulated cells, ligand-receptor interactions initially activate TAK1. Subsequently, TAK1 activates the IKK complex and mediates IκBα phosphorylation and ubiquitin (Ub)-dependent proteasomal degradation, leading to the rapid and transient nuclear translocation of the classical NF-κB dimers. (B) Noncanonical NF-κB signaling pathways. In resting cells, the cIAP1/2-TRAF2-TRAF3 multisubunit ubiquitin ligase complex is composed of TRAF2, TRAF3, and cIAP1/2, in which TRAF2 acts as the adaptor protein, linking TRAF3 and cIAP1/2. The binding of NIK to TRAF3 leads to the constitutive degradation of NIK in a Ub- and proteasome-dependent manner. Following ligand (such as LTβ, CD40L or BAFF) stimulation, the cIAP1/2-TRAF2-TRAF3 complex is recruited to the receptors. The focus of cIAP1/2 mediated k48 ubiquitination and proteasome-dependent protein degradation shifts from NIK to TRAF3, which induces TRAF3 degradation and NIK stabilization. Subsequently, phosphorylated NIK phosphorylates IKKα, which, in turn, phosphorylates NF-κB2 p100, resulting in the processing of p100 into p52 and the nuclear translocation of RelB-p52 heterodimers. In addition, stabilized NIK is regulated via a negative feedback loop, involving IKKα-mediated phosphorylation.

Automatic matches of the figure's words to Homo sapiens gene names (unchecked): IL1B, LTB, TRAF3, RELA, RELB
Automatic matches of the figure's words to Mus musculus gene names (unchecked): Ltb, Traf3, Rela, Relb
